# ARA7
Organism: Arabidopsis thaliana

Ligands in cell-cell communication lists:
AT3G45940: listed by PlantPhoneDB; from STRING
SEC10: listed by PlantPhoneDB; from STRING
SYP61 (Syntaxin-61): listed by PlantPhoneDB; from STRING
XTH4 (Xyloglucan endotransglucosylase/hydrolase protein 4): listed by PlantPhoneDB; from interactome2.0
XYL1 (Alpha-xylosidase 1): listed by PlantPhoneDB; from STRING